Automatic matches of the figure's words to Homo sapiens gene names (unchecked): LRP5, LRP6, DKK1

Caption: Proposed model of DKK1-mediated renal fibrosis. During renal injury, DKK1 can be initially activated by the Wnt/β-catenin signaling pathway. Subsequently, DKK1 may autoregulate its own expression to further increase its levels. The DKK1 autoregulation may be unrelated to the Wnt/β-catenin signaling pathway. Increased expression of DKK1 is involved in renal fibrosis and thus promotes CKD progression. Under the circumstances of renal injury, DKK1 is no longer acting as a Wnt/β-catenin antagonist (via interaction with LRP5/6). Conversely, DKK1 may activate the Wnt/β-catenin signaling by some unknown mechanisms in renal cells or in infiltrating immune cells.
Paper: Dickkopf-1 Acts as a Profibrotic Mediator in Progressive Chronic Kidney Disease. Yung-Chien Hsu, et al. Int J Mol Sci. 2023 Apr;24(8):7679. PMC10143456, F7
Pathway figure: Dickkopf-1 Acts as a Profibrotic Mediator in Progressive Chronic Kidney Disease
